MNXR171868: reaction in the MetaNetX namespace

Reaction: 2 Fe(II)-[cytochrome b5] (MNXM1090125) + O2 (MNXM735438) + 4alpha-methyl-5alpha-cholest-7-en-3beta-ol (MNXM736078) = 2 Fe(III)-[cytochrome b5] (MNXM1090126) + 4alpha-hydroxymethyl-5alpha-cholest-7-en-3beta-ol (MNXM748167) + H2O (WATER)
Not balanced or not checked.

The same reaction in each source database:
- Rhea 62756: 4alpha-methyl-5alpha-cholest-7-en-3beta-ol + 2 Fe(II)-[cytochrome b5] + O2 + 2 H(+) = 4alpha-hydroxymethyl-5alpha-cholest-7-en-3beta-ol + 2 Fe(III)-[cytochrome b5] + H2O
